EDA: innate immunity interactions
Curated in InnateDB. Organism: Homo sapiens.

- ATP6V0C interacts with EDA (physical association). two hybrid, PMID 25416956